Enzyme: IMP cyclohydrolase
EC 3.5.4.10
Class: Hydrolases > Acting on carbon-nitrogen bonds, other than peptide bonds > In cyclic amidines
Systematic name: IMP 1,2-hydrolase (ring-opening)
Also called: inosinicase; inosinate cyclohydrolase; IMP 1,2-hydrolase (decyclizing)

[Reaction]
IMP + H2O = 5-formamido-1-(5-phospho-D-ribosyl)imidazole-4-carboxamide

[Reactions in KEGG]
IMP + H2O <=> 1-(5'-Phosphoribosyl)-5-formamido-4-imidazolecarboxamide (R01127)

[Substrates]
IMP; H2O

[Products]
5-formamido-1-(5-phospho-D-ribosyl)imidazole-4-carboxamide

[Pathways]
Purine metabolism (map00230)
Metabolic pathways (map01100)
Biosynthesis of secondary metabolites (map01110)

[Orthologs]
phosphoribosylaminoimidazolecarboxamide formyltransferase / IMP cyclohydrolase (purH, K00602): human ATIC; budding yeast ADE16, ADE17; Arabidopsis AT2G35040; E. coli purH
IMP cyclohydrolase (purO, K11176)

[History]
EC 3.5.4.10 created 1961, modified 2000

[References]
FLAKS JG et al. Biosynthesis of the purines. XVIII. 5-Amino-1-ribosyl-4-imidazolecarboxamide 5'-phosphate transformylase and inosinicase. J Biol Chem 229:603-12 (1957) PMID:13502325
